Reaction: H(+) (MNXM1) + O-(S-3-oxobutanoylpantetheine-4'-phosphoryl)-L-serine residue (MNXM727387) + NADPH (MNXM738702) = NADP(+) (MNXM5) + O-(S-3R-hydroxybutanoylpantetheine-4'-phosphoryl)-L-serine residue (MNXM728725)
Mass and charge balanced.

The same reaction in each source database:
- MetaCyc: a (3R)-3-hydroxybutanoyl-[acp] + NADP+ <= an acetoacetyl-[acp] + NADPH + H+
- MetaCyc: a (3R)-3-hydroxybutanoyl-[acp domain within a fatty acid synthase] + NADP+ <= an acetoacetyl-[acp domain within a fatty acid synthase] + NADPH + H+

Names: acetoacetyl-[acyl-carrier protein] reductase; 3-oxoacyl-[acyl-carrier-protein] reductase; fatty-acid synthase system; fatty-acyl-CoA synthase system
EC numbers: 1.1.1.100 (3-oxoacyl-[acyl-carrier-protein] reductase); 2.3.1.85 (fatty-acid synthase system); 2.3.1.86 (fatty-acyl-CoA synthase system)
Source identifiers: MetaCyc RXN-9514, MetaCyc RXN66-614
MetaNetX MNXR152673
